Halomon
KEGG compound C19916
Also called: 6-Bromo-3-(bromomethyl)-7-methyl-2,3,7-trichloro-1-octene

Properties
  Formula: C10H15Br2Cl3
  Exact mass: 397.8606
  Mol weight: 401.39

Cross-references
  CAS: 142439-86-9
  PubChem: 135626382
  KNApSAcK: C00041581
